Organism: Saccharomyces cerevisiae S288C
EC: 3.5.2.3
Copies in the complex: 2

## Reactions catalysed
 N-carbamoyl-L-aspartate + Hydrogen Ion => Water + 4,5-Dihydroorotic acid

Enzyme or complex: dihydroorotase (Dihydroorotase, URA4, UniProt P20051)